A biosynthetic gene cluster
Organism: Streptomyces roseus (NCBI taxon 66430)
Biosynthetic class: NRPS, Type I (release by reductive release)
Locus: LFML01000163.1, positions 93602-116056. Evidence linking the locus to the compound: Knock-out studies; Enzymatic assays; Heterologous expression
Annotation: completeness complete, quality questionable.

Genes, in cluster order
extra_gene (2436 aa, + strand): NRPS/PKS. role: scaffold biosynthesis; domain order Condensation_LCL - AMP-binding - PCP - Condensation_DCL - AMP-binding - PCP - Thioesterase
WP_003998061.1 (ACS04_34625, KMO93430.1; 522 aa, + strand): Argininosuccinate lyase. role: precursor biosynthesis
WP_007463626.1 (ACS04_34630, KMO93431.1; 326 aa, + strand): Threonine kinase. role: precursor biosynthesis
WP_015803231.1 (ACS04_34635, KMO93432.1; 755 aa, + strand): Cysteine synthase. role: precursor biosynthesis; domains PALP, ATP-grasp_3
WP_014061551.1 (ACS04_34640, KMO93433.1; 74 aa, + strand): MbtH protein. role: activation / processing
WP_010470980.1 (ACS04_34645, KMO93434.1; 595 aa, + strand): NRPS/PKS. role: scaffold biosynthesis; domain order PCP - Epimerization - TIGR01720 - NRPS-COM_Cterm
WP_015655459.1 (ACS04_34650, KMO93435.1; 1069 aa, + strand): NRPS/PKS. role: scaffold biosynthesis; domain order Condensation_LCL - AMP-binding - PCP
WP_018842460.1 (ACS04_34660, KMO93436.1; 512 aa, + strand): NRPS/PKS. role: scaffold biosynthesis; domain order AMP-binding

References: doi:10.1101/2020.10.26.356543

This cluster makes leupeptin Pr, leupeptin Ac (MIBiG BGC0002095).

Compounds
leupeptin Pr: SMILES CCC(=O)N[C@@H](CC(C)C)C(=O)N[C@@H](CC(C)C)C(=O)NC(CCCN=C(N)N)C=O; database ids npatlas:NPA013087
leupeptin Ac: SMILES CC(C)C[C@@H](C(=O)N[C@@H](CC(C)C)C(=O)NC(CCCN=C(N)N)C=O)NC(=O)C; bioactivity: inhibitor; structure evidence: Mass spectrometry; database ids pubchem:72429, chebi:6426, chemspider:65357, npatlas:NPA017329